Pathway figure: Hierarchical layout of the B-cell receptor pathway downloaded from the   HPRD pathway database []
Paper: Detection of the dominant direction of information flow and feedback links in densely interconnected regulatory networks. Iaroslav Ispolatov, et al. BMC Bioinformatics. 2008;9:424-424. PMC2603427, F6
Automatic matches of the figure's words to Homo sapiens gene names (unchecked): CASP9, CASP7, FYN, PRKD1, BTK, IK, PTK2B, CARD11, TEC, SYK, CD22, HCLS1, CBL, CD79B, MAPK3, PTPN18, RPS6KA1, PLCG2, BLNK, PIK3AP1, SHC1, CREB1, CDK4, CDK2, CDK6, MAPK8, MAPK14, PIK3R2, RB1, PPP3CA, PPP3R1, AKT1, MAPK1, RPS6KB1, NFATC1, NFATC3, NFATC2, ELK1, GSK3B, RPS6, BCL6, BRAF, GSK3A

Caption: Hierarchical layout of the B-cell receptor pathway downloaded from the HPRD pathway database []. The optimal layout was achieved at 5 hierarchical levels. Two predicted anti-hierarchical links are shown in red.
